hypothetical protein (PA5121)

Organism: Pseudomonas aeruginosa PAO1
Location: Cytoplasmic Membrane
General function: transmembrane transport

Gene Ontology
Component: membrane
Process: transmembrane transport